# Transcainide (USAN/INN)
KEGG drug D06203

Properties
  Formula: C22H35N3O2
  Exact mass: 373.2729
  Mol weight: 373.53

Efficacy
  Antiarrhythmic, Cardiac depressant, Sodium channel blocker

Targets
  SCN1A
  SCN2A
  SCN3A
  SCN4A
  SCN5A
  SCN8A
  SCN9A
  SCN10A
  SCN11A

Pathways of the targets
  Adrenergic signaling in cardiomyocytes (hsa04261)
  Dopaminergic synapse (hsa04728)

Classification
  Target-based classification of drugs > Ion channels > Voltage-gated ion channels > Sodium channels > SCN1A
  Target-based classification of drugs > Ion channels > Voltage-gated ion channels > Sodium channels > SCN2A
  Target-based classification of drugs > Ion channels > Voltage-gated ion channels > Sodium channels > SCN3A
  Target-based classification of drugs > Ion channels > Voltage-gated ion channels > Sodium channels > SCN4A
  Target-based classification of drugs > Ion channels > Voltage-gated ion channels > Sodium channels > SCN5A
  Target-based classification of drugs > Ion channels > Voltage-gated ion channels > Sodium channels > SCN8A
  Target-based classification of drugs > Ion channels > Voltage-gated ion channels > Sodium channels > SCN9A
  Target-based classification of drugs > Ion channels > Voltage-gated ion channels > Sodium channels > SCN10A
  Target-based classification of drugs > Ion channels > Voltage-gated ion channels > Sodium channels > SCN11A

Cross-references
  CAS: 88296-62-2
  PubChem: 47207861
  LigandBox: D06203
  J-GLOBAL: J263.287J
